Gstm5 (MGI:MGI:1309466)
Organism: Mus musculus
Type: Gene Ontology causal activity model

Annotated activities:
- Gstm5 has glutathione transferase activity [sequence orthology: PMID 9545290]
- Gstm5 has identical protein binding; input Gstm5 [physical interaction: PMID 9545290]
- Gstm5 has identical protein binding [sequence orthology: PMID 9545290]
- Gstm5 has protein binding; input Pfkm; occurs in sperm [physical interaction: PMID 19889946]
Other statements:
- Gstm5 (located in sperm fibrous sheath (part of sperm)) [direct assay: PMID 16687649]